1-acyl-2-(9Z,12Z)-octadecadienoyl-sn-glycero-3-phosphoethanolamine (cpd40540) in ModelSEED biochemistry

formula C24H43NO8PR, charge 0; SMILES *C(=O)OC[C@H](COP(=O)([O-])OCC[NH3+])OC(=O)CCCCCCC/C=C\C/C=C\CCCCC

Synonyms: 1-acyl-2-(9Z,12Z)-octadecadienoyl-sn-glycero-3-phosphoethanolamine zwitterion; 1-acyl-2-(9Z,12Z)-octadecadienoylphosphatidylethanolamine zwitterion

ChEBI 75069

Formed in:
- Linoleoyl-CoA + a 1-acyl-sn-glycero-3-phosphoethanolamine <=> CoA + 1-acyl-2-(9Z,12Z)-octadecadienoyl-sn-glycero-3-phosphoethanolamine (rxn50680)
Consumed in:
- H2O + 1-acyl-2-(9Z,12Z)-octadecadienoyl-sn-glycero-3-phosphoethanolamine <=> H+ + Linoleate + a 1-acyl-sn-glycero-3-phosphoethanolamine (rxn51219)